3-Hydroxyethylbacteriochlorophyllide a (cpd19423) in ModelSEED biochemistry

formula C35H38MgN4O6, charge 0, mass 635.0; SMILES CCC1C2=[NH+]C(=Cc3c(C(C)O)c(C)c4[n]3[Mg][n]3c(c(C)c5c3=C(C3=NC(=C4)[C@@H](C)[C@@H]3CCC(=O)[O-])[C@@H](C(=O)OC)C5=O)=C2)C1C; InChIKey ZVQIENKSPAGLEY-HVIVWSNUSA-N

KEGG C18153

Formed in:
- 3 H+ + Reducedferredoxin + 3-Hydroxyethylchlorophyllide a <=> Oxidizedferredoxin + 3-Hydroxyethylbacteriochlorophyllide a (rxn15930)
Consumed in:
- 3-Hydroxyethylbacteriochlorophyllide a => H2O + H+ + 3-Vinylbacteriochlorophyllide a (rxn15924, EC 4.2.1.-)
- 3-Hydroxyethylbacteriochlorophyllide a <=> 2 H+ + Bacteriochlorophyllide a (rxn15925, EC 1.-.-.-)